# (S)-3-hydroxyacyl-CoA:NAD+ oxidoreductase
KEGG reaction R06941

Equation:
(3S)-3-Hydroxyadipyl-CoA + NAD+ <=> 3-Oxoadipyl-CoA + NADH + H+

Compounds:
- NAD+ (C00003, C21H28N7O14P2)
- NADH (C00004, C21H29N7O14P2)
- H+ (C00080, H)
- 3-Oxoadipyl-CoA (C02232, C27H42N7O20P3S)
- (3S)-3-Hydroxyadipyl-CoA (C14145, C27H44N7O20P3S)

Substrate-product pairs:
- NAD+ / NADH (RC00001)
- 3-Oxoadipyl-CoA / (3S)-3-Hydroxyadipyl-CoA (RC00029)

Pathways:
- Phenylalanine metabolism (map00360)
- Caprolactam degradation (map00930)
- Metabolic pathways (map01100)
- Microbial metabolism in diverse environments (map01120)

Modules:
- Phenylacetate degradation, phenylaxetate => acetyl-CoA/succinyl-CoA (M00878)

Enzymes:
- 3-hydroxybutyryl-CoA dehydrogenase (EC 1.1.1.157)
- 3-hydroxyacyl-CoA dehydrogenase (EC 1.1.1.35)

Orthologs:
- 3-hydroxyacyl-CoA dehydrogenase (HADH, K00022): human HADH
- 3-hydroxybutyryl-CoA dehydrogenase (paaH, hbd, K00074): Arabidopsis AT3G15290; E. coli paaH
- 3-hydroxyacyl-CoA dehydrogenase / enoyl-CoA hydratase / 3-hydroxybutyryl-CoA epimerase (fadJ, K01782): E. coli fadJ
- 3-hydroxyacyl-CoA dehydrogenase / enoyl-CoA hydratase / 3-hydroxybutyryl-CoA epimerase / enoyl-CoA isomerase (fadB, K01825): E. coli fadB
- enoyl-CoA hydratase / 3-hydroxyacyl-CoA dehydrogenase / 3,2-trans-enoyl-CoA isomerase (EHHADH, K07514): human EHHADH

Cross-references:
- RHEA: 34854
